Enzyme: diphosphomevalonate decarboxylase
EC 4.1.1.33
Class: Lyases > Carbon-carbon lyases > Carboxy-lyases
Systematic name: ATP:(R)-5-diphosphomevalonate carboxy-lyase (adding ATP; isopentenyl-diphosphate-forming)
Also called: pyrophosphomevalonate decarboxylase; mevalonate-5-pyrophosphate decarboxylase; pyrophosphomevalonic acid decarboxylase; 5-pyrophosphomevalonate decarboxylase; mevalonate 5-diphosphate decarboxylase; ATP:(R)-5-diphosphomevalonate carboxy-lyase (dehydrating)

## Reaction
* ATP + (R)-5-diphosphomevalonate = ADP + phosphate + isopentenyl diphosphate + CO2

## Reactions in KEGG
* ATP + (R)-5-Diphosphomevalonate <=> ADP + Orthophosphate + Isopentenyl diphosphate + CO2 (R01121)

## Substrates
* ATP; (R)-5-diphosphomevalonate

## Products
* ADP; phosphate; isopentenyl diphosphate; CO2

## Pathways
* Terpenoid backbone biosynthesis (map00900)
* Metabolic pathways (map01100)
* Biosynthesis of secondary metabolites (map01110)

## Orthologs
* diphosphomevalonate decarboxylase (MVD, mvaD, K01597): human MVD; budding yeast MVD1; Arabidopsis MVD1, AT3G54250

## History
* EC 4.1.1.33 created 1961

## References
* BLOCH K et al. Mevalonic acid pyrophosphate and isopentenylpyrophosphate. J Biol Chem 234:2595-604 (1959) PMID:13801508
